Pathway figure: Nucleotide metabolism associated with purine and pyrimidine pathways
Paper: Metabolic Quadrivalency in RSeT Human Embryonic Stem Cells. Kevin G. Chen, et al. bioRxiv. 2024 Feb 22;NA(NA). PMC10942463, F10
Text mining of the figure suggests these Homo sapiens genes: HPX, NDP, RRM1, IMPDH1, TK2

Caption: Representative pairwise comparison of metabolites of pyrimidine (A) and purine (C) metabolism of primed versus RSeT hESCs (under hypoxia versus normoxia) in 36 individual samples with three biological samples/replicates (n = 3) from each cell line. Significantly altered metabolites (P ≤ 0.05) are highlighted in green and red colors. (B) The diagram of the purine and pyrimidine metabolic pathways with symbol keys in the bottom panel
